Regulon: MtaR regulon
Organism: Lactobacillus plantarum WCFS1
Source: RegPrecise 3
Regulator type: Transcription factor
Regulation mode: repressor
Size: 2 genes in 2 operons
Method: comparative genomics reconstruction; positions are relative to the first gene's start codon
Biological process: Methionine biosynthesis
Effector: Homocysteine
Regulator family: LysR
Regulator locus tag: lp_1857
Regulog: MtaR - Lactobacillaceae

Regulated operons:
Operon yxjH
  Site: TATAGGTATTGCCTATT at -104 (score 6.3)
  yxjH (lp_1856): Methionine synthase II (cobalamin-independent)
Operon mtaR
  Site: AATAGGCAATACCTATA at -102 (score 6.3)
  mtaR (lp_1857): Methionine metabolism transcriptional regulator MtaR, LysR family
